Lipid IV(A) biosynthesis in Francisella tularensis subsp. holarctica (strain LVS)

Class: Glycolipid biosynthesis

Sub-pathway: lipid IV(A) from (3R)-3-hydroxytetradecanoyl-[acyl-carrier-protein] and UDP-N-acetyl-alpha-D-glucosamine
Step 2 of 6: UDP-3-O-acyl-N-acetylglucosamine deacetylase, gene lpxC (FTL_1906), UniProt Q2A186, EC 3.5.1.108
  a UDP-3-O-[(3R)-3-hydroxyacyl]-N-acetyl-alpha-D-glucosamine + H2O = a UDP-3-O-[(3R)-3-hydroxyacyl]-alpha-D-glucosamine + acetate [RHEA:67816]
  Cofactors: Zn(2+)
  Evidence for the pathway: by sequence model
Step 6 of 6: Tetraacyldisaccharide 4'-kinase, gene lpxK (FTL_1667), UniProt Q2A1V0, EC 2.7.1.130
  a lipid A disaccharide + ATP = a lipid IVA + ADP + H(+) [RHEA:67840]
  Function: Transfers the gamma-phosphate of ATP to the 4'-position of a tetraacyldisaccharide 1-phosphate intermediate (termed DS-1-P) to form tetraacyldisaccharide 1,4'-bis-phosphate (lipid IVA).
  Evidence for the pathway: by sequence model
